Multifunctional protein surE (surE, b2744, UniProt P0A840); also called Stationary-phase survival protein surE, 5'/3'-nucleotidase, Nucleoside monophosphate phosphohydrolase, Exopolyphosphatase

Organism: Escherichia coli K-12 MG1655
EC: 3.1.3.5, 3.1.3.6, 3.6.1.11
Location: Cytoplasm (Potential)
General function: Involved in hydrolase activity
Specific function: Nucleotidase with a broad substrate specificity as it can dephosphorylate various ribo- and deoxyribonucleoside 5'- monophosphates and ribonucleoside 3'-monophosphates with highest affinity to 3'-AMP. Also hydrolyzes polyphosphate (exopolyphosphatase activity) with the preference for short-chain- length substrates (P20-25). Might be involved in the regulation of dNTP and NTP pools, and in the turnover of 3'-mononucleotides produced by numerous intracellular RNases (T1, T2, and F) during the degradation of various RNAs. Also plays a significant physiological role in stress-response and is required for the survival of E.coli in stationary growth phase

Reactions:
5'-Ribonucleotide + Water <=> Ribonucleoside + Phosphate
a nucleoside 3'-phosphate + Water => a ribonucleoside + Phosphate
a ribonucleoside monophosphate + Water => a ribonucleoside + Phosphate
A 3'-ribonucleotide + Water => a ribonucleoside + Inorganic phosphate
A 5'-ribonucleotide + Water => a ribonucleoside + Inorganic phosphate
(Polyphosphate)(n) + Water => (polyphosphate)(n-1) + Inorganic phosphate

Metabolites:
2'-Deoxyguanosine 5'-monophosphate; 5-Thymidylic acid; Adenosine; Adenosine monophosphate; Cytidine; Cytidine monophosphate; dCMP; Deoxyadenosine; Deoxyadenosine monophosphate; Deoxycytidine; Deoxyguanosine; Deoxyinosine; Deoxyuridine; DIMP; dUMP; Guanosine; Guanosine monophosphate; Hydrogen ion; Inorganic phosphate; Inosine; Inosinic acid; Nicotinamide riboside; Nicotinamide ribotide; NMN; Phosphate; Pyrophosphate; Thymidine; Triphosphate; Uridine; Uridine 5'-monophosphate; Water; Xanthosine; Xanthylic acid

Gene Ontology:
Function: catalytic activity; hydrolase activity

References:
PMID 9278503, PMID 16738553, PMID 7928962, PMID 15489502